# YRR1 regulon

Organism: Saccharomyces cerevisiae S288C
Source: Gene Ontology annotations (SGD)

Targets (1):
- YRR1 (S000005688), Yrr1p: target of regulation of transcription by RNA polymerase II, mutant phenotype, PMID 9767597

Regulator gene: S000005688, Yrr1p
